HPCAL4 (hippocalcin like 4)
Signalling relations curated in SPIKE. Organism: Homo sapiens.

- Interacts with: TSC22D3 (IP) [PMID 16189514]; DTX2 (IP) [PMID 16189514, 16713569]